Compound: Octanoyl-CoA
KEGG compound C01944

[Properties]
Formula: C29H50N7O17P3S
Exact mass: 893.2197
Mol weight: 893.73

[Reactions]
Octanoyl-CoA + NADP+ <=> trans-Oct-2-enoyl-CoA + NADPH + H+ (R03776, EC 1.3.1.38, 1.3.1.8)
Octanoyl-CoA + FAD <=> trans-Oct-2-enoyl-CoA + FADH2 (R03777, EC 1.3.3.6, 1.3.8.7)
Octanoyl-CoA + Acetyl-CoA <=> CoA + 3-Oxodecanoyl-CoA (R03778, EC 2.3.1.16)
Octanoyl-CoA + L-Carnitine <=> CoA + L-Octanoylcarnitine (R03779, EC 2.3.1.137)
Octanoyl-CoA + Malonyl-[acyl-carrier protein] <=> 3-Oxodecanoyl-[acp] + CoA + CO2 (R10172, EC 2.3.1.207)
Octanoyl-CoA + L-Cysteinyl-protein <=> S-Octanoyl-L-cysteinyl-protein + CoA (R10590, EC 2.3.1.230)
Octanoyl-CoA + 2-O-[alpha-D-Glucopyranosyl-(1->6)-alpha-D-glucopyranosyl]-D-glycerate <=> CoA + 2-O-[6-O-Octanoyl-alpha-D-glucopyranosyl-(1->6)-alpha-D-glucopyranosyl]-D-glycerate (R12159, EC 2.3.1.273)
Octanoyl-[acp] + CoA <=> Octanoyl-CoA + Acyl-carrier protein (R12430, EC 2.3.1.-)
Octanoyl-CoA + Lipoyl-carrier protein E2 <=> [Lipoyl-carrier protein E2]-N6-octanoyl-L-lysine + CoA (R12431, EC 2.3.1.-)

[Pathways]
Fatty acid elongation (map00062)
Fatty acid degradation (map00071)
Phenazine biosynthesis (map00405)
Lipoic acid metabolism (map00785)
Metabolic pathways (map01100)
Biosynthesis of secondary metabolites (map01110)
Fatty acid metabolism (map01212)
Biosynthesis of cofactors (map01240)

[Modules]
Fatty acid elongation in mitochondria (M00085)
beta-Oxidation (M00087)
Lipoic acid biosynthesis, octanoyl-CoA => dihydrolipoyl-E2 (M00884)

[Classification]
Lipids > FA  Fatty acyls > FA07 Fatty esters > FA0705 Fatty acyl CoAs

[Cross-references]
CAS: 1264-52-4
PubChem: 5048
ChEBI: 15533
LIPIDMAPS: LMFA07050355
PDB-CCD: CO8[PDBj]
NIKKAJI: J358.061J
